MNXR196539: ribose isomerase

Reaction: D-ribulose = aldehydo-D-ribose
Mass and charge balanced.
Compounds:
- D-ribulose (MNXM1371690; chebi:17173), C5H10O5, charge 0, SMILES O=C(CO)[C@H](O)[C@H](O)CO
- aldehydo-D-ribose (MNXM732918; chebi:47014), C5H10O5, charge 0, SMILES O=C[C@H](O)[C@H](O)[C@H](O)CO
EC numbers: 5.3.1.20 (ribose isomerase)

The same reaction in each source database:
- MetaCyc RIBOSE-ISOMERASE-RXN: aldehydo-D-ribose <=> D-ribulose
- Rhea 20796: aldehydo-D-ribose = D-ribulose
